Reaction: a (5Z,9Z,12Z,15Z)-octadecatetraenoyl-containing glycerolipid + 2 FERRICYTOCHROME-B5 + 2 H2O = (9Z,12Z,15Z)-octadecatrienoyl-containing glycerolipid + 2 FERROCYTOCHROME-B5 + O2
Not balanced or not checked.
Compounds:
- a (5Z,9Z,12Z,15Z)-octadecatetraenoyl-containing glycerolipid (MNXM148742; chebi:88239), C18H27O*, charge 0, SMILES [*]C(=O)CCC/C=C\CC/C=C\C/C=C\C/C=C\CC
- FERRICYTOCHROME-B5 (MNXM726595; seedM:cpd27029), C34H30FeN4O4*, charge -1, SMILES [*][Fe-]123N4C5=CC6=C(C=C)C(C)=C(C=C7C(C)=C(CCC(=O)[O-])C(=[N+]71)[CH+]C1=C(CCC(=O)[O-])C(C)=C(C=C4C(C=C)=C5C)N12)N63
- H2O (WATER; mnx:WATER), H2O, charge 0, SMILES [H]O[H]
- (9Z,12Z,15Z)-octadecatrienoyl-containing glycerolipid (MNXM15936; chebi:90078), C18H29O*, charge 0, SMILES [*]C(=O)CCCCCCC/C=C\C/C=C\C/C=C\CC
- FERROCYTOCHROME-B5 (MNXM726613; seedM:cpd27031), C34H30FeN4O4*, charge -2, SMILES [*][Fe-2]123N4C5=CC6=C(C=C)C(C)=C(C=C7C(C)=C(CCC(=O)[O-])C(=[N+]71)[CH+]C1=C(CCC(=O)[O-])C(C)=C(C=C4C(C=C)=C5C)N12)N63
- O2 (MNXM735438; chebi:15379), O2, charge 0, SMILES O=O

The same reaction in each source database:
- ModelSEED: O2 + 2 H+ + Alpha-linolenoyl-groups + 2 FERROCYTOCHROME-B5 = 2 H2O + 2 FERRICYTOCHROME-B5 + Coniferonoyl-Lipid

Names: acyl-lipid omega-(9-4) desaturase
EC numbers: 1.14.19.12 (acyl-lipid omega-(9-4) desaturase)
Source identifiers: ModelSEED rxn42179
MetaNetX MNXR184467
